6-methyladenine
Oryctolagus cuniculus, Comparative Toxicogenomics Database, MeSH C000730567

6-methyladenine results in increased expression of mRNA:
- CSN1S1 (PMID 8472863)

Interactions in context:
- 6-methyladenine inhibits the reaction [PRL protein results in increased expression of CSN1S1 mRNA] (PMID 8472863)
